paci_hyttinen_aaltosetala_severi_ventricularVersion (CellML model, repository ModelEngineering/ExplorerSB)

Publication: PMID 23722932

electrophysiology cardiac

Component Membrane
  values: Vm = -0.074334 volt
  d(Vm)/dtime = -(i_K1 + i_to + i_Kr + i_Ks + i_CaL + i_NaK + i_Na + i_NaCa + i_PCa + i_f + i_b_Na + i_b_Ca - i_stim)
Component stim_mode
  values: stim_flag = 0, i_stim_Start = 0 second, i_stim_End = 800 second, i_stim_Amplitude = 5.5e-10 ampere, i_stim_frequency = 60 per second, i_stim_PulseDuration = 0.005 second
  i_stim_Period = 60 / i_stim_frequency
  i_stim = {stim_flag * i_stim_Amplitude / Cm if time >= i_stim_Start and time <= i_stim_End and time - i_stim_Start - floor((time - i_stim_Start) / i_stim_Period) * i_stim_Period <= i_stim_PulseDuration; otherwise 0}
Component current_blockers
  values: TTX_3uM = 0, TTX_10uM = 0, TTX_30uM = 0, E4031_30nM = 0, E4031_100nM = 0, nifed_3nM = 0, nifed_10nM = 0, nifed_30nM = 0, nifed_100nM = 0, Chromanol_iKs30 = 0, Chromanol_iKs50 = 0, Chromanol_iKs70 = 0, Chromanol_iKs90 = 0
Component electric_potentials
  values: PkNa = 0.03
  E_Na = R * T / F * ln(Nao / Nai)
  E_K = R * T / F * ln(Ko / Ki)
  E_Ks = R * T / F * ln((Ko + PkNa * Nao) / (Ki + PkNa * Nai))
  E_Ca = 0.5 * R * T / F * ln(Cao / Cai)
Component i_Na
  values: g_Na = 3671.23 S per F
  TTX_coeff = {0.18 if TTX_3uM = 1; 0.06 if TTX_10uM = 1; 0.02 if TTX_30uM = 1; otherwise 1}
  i_Na = TTX_coeff * g_Na * m^3 * h * j * (Vm - E_Na)
Component i_Na_m_gate
  values: m = 0.102953
  m_inf = 1 / (1 + exp(((-Vm) * 1000 - 34.1) / 5.9))^(1 / 3)
  alpha_m = 1 / (1 + exp(((-Vm) * 1000 - 60) / 5))
  beta_m = 0.1 / (1 + exp((Vm * 1000 + 35) / 5)) + 0.1 / (1 + exp((Vm * 1000 - 50) / 200))
  tau_m = 1 * alpha_m * beta_m / 1000
  d(m)/dtime = (m_inf - m) / tau_m
Component i_Na_h_gate
  values: h = 0.786927
  h_inf = 1 / sqrt(1 + exp((Vm * 1000 + 72.1) / 5.7))
  alpha_h = {0.057 * exp((-(Vm * 1000 + 80)) / 6.8) if Vm < -0.04; otherwise 0}
  beta_h = {2.7 * exp(0.079 * Vm * 1000) + 3.1 * 10^5 * exp(0.3485 * Vm * 1000) if Vm < -0.04; otherwise 0.77 / (0.13 * (1 + exp((Vm * 1000 + 10.66) / (-11.1))))}
  tau_h = {1.5 / ((alpha_h + beta_h) * 1000) if Vm < -0.04; otherwise 2.542 / 1000}
  d(h)/dtime = (h_inf - h) / tau_h
Component i_Na_j_gate
  values: j = 0.253943
  j_inf = 1 / sqrt(1 + exp((Vm * 1000 + 72.1) / 5.7))
  alpha_j = {((-25428) * exp(0.2444 * Vm * 1000) - 6.948 * 10^(-6) * exp((-0.04391) * Vm * 1000)) * (Vm * 1000 + 37.78) / (1 + exp(0.311 * (Vm * 1000 + 79.23))) if Vm < -0.04; otherwise 0}
  beta_j = {0.02424 * exp((-0.01052) * Vm * 1000) / (1 + exp((-0.1378) * (Vm * 1000 + 40.14))) if Vm < -0.04; otherwise 0.6 * exp(0.057 * Vm * 1000) / (1 + exp((-0.1) * (Vm * 1000 + 32)))}
  tau_j = 7 / ((alpha_j + beta_j) * 1000)
  d(j)/dtime = (j_inf - j) / tau_j
Component i_CaL
  values: g_CaL = 8.6357e-05 metre cube per F per s
  nifed_coeff = {0.93 if nifed_3nM = 1; 0.79 if nifed_10nM = 1; 0.56 if nifed_30nM = 1; 0.28 if nifed_100nM = 1; otherwise 1}
  i_CaL = g_CaL * 4 * Vm * F^2 / (R * T) * (Cai * exp(2 * Vm * F / (R * T)) - 0.341 * Cao) / (exp(2 * Vm * F / (R * T)) - 1) * d * f1 * f2 * fCa
Component i_CaL_d_gate
  values: d = 8.96088e-05
  d_infinity = 1 / (1 + exp((-(Vm * 1000 + 9.1)) / 7))
  alpha_d = 0.25 + 1.4 / (1 + exp(((-Vm) * 1000 - 35) / 13))
  beta_d = 1.4 / (1 + exp((Vm * 1000 + 5) / 5))
  gamma_d = 1 / (1 + exp(((-Vm) * 1000 + 50) / 20))
  tau_d = (alpha_d * beta_d + gamma_d) * 1 / 1000
  d(d)/dtime = (d_infinity - d) / tau_d
Component i_CaL_f1_gate
  values: f1 = 0.970412
  f1_inf = 1 / (1 + exp((Vm * 1000 + 26) / 3))
  tau_f1 = (20 + 1102.5 * exp(-((Vm * 1000 + 27)^2 / 15)^2) + 200 / (1 + exp((13 - Vm * 1000) / 10)) + 180 / (1 + exp((30 + Vm * 1000) / 10))) * constf1 / 1000
  constf1 = {1 + 1433 * (Cai - 50 * 1e-06) if f1_inf - f1 > 0; otherwise 1}
  d(f1)/dtime = (f1_inf - f1) / tau_f1
Component i_CaL_f2_gate
  values: f2 = 0.999966
  f2_inf = 0.33 + 0.67 / (1 + exp((Vm * 1000 + 35) / 4))
  constf2 = 1
  tau_f2 = (600 * exp((-(Vm * 1000 + 25)^2) / 170) + 31 / (1 + exp((25 - Vm * 1000) / 10)) + 16 / (1 + exp((30 + Vm * 1000) / 10))) * constf2 / 1000
  d(f2)/dtime = (f2_inf - f2) / tau_f2
Component i_CaL_fCa_gate
  values: fCa = 0.998925, tau_fCa = 0.002 second
  alpha_fCa = 1 / (1 + (Cai / 0.0006)^8)
  beta_fCa = 0.1 / (1 + exp((Cai - 0.0009) / 0.0001))
  gamma_fCa = 0.3 / (1 + exp((Cai - 0.00075) / 0.0008))
  fCa_inf = (alpha_fCa + beta_fCa + gamma_fCa) / 1.3156
  constfCa = {0 if Vm > -0.06 and fCa_inf > fCa; otherwise 1}
  d(fCa)/dtime = constfCa * (fCa_inf - fCa) / tau_fCa
Component i_Kr
  values: g_Kr = 29.8667 S per F
  E4031_coeff = {0.77 if E4031_30nM = 1; 0.5 if E4031_100nM = 1; otherwise 1}
  i_Kr = E4031_coeff * g_Kr * (Vm - E_K) * Xr1 * Xr2 * sqrt(Ko / 5.4)
Component i_Kr_Xr1_gate
  values: Xr1 = 0.00778547, L0 = 0.025, Q = 2.3
  V_half = 1000 * ((-R) * T / (F * Q) * ln((1 + Cao / 2.6)^4 / (L0 * (1 + Cao / 0.58)^4)) - 0.019)
  Xr1_inf = 1 / (1 + exp((V_half - Vm * 1000) / 4.9))
  alpha_Xr1 = 450 / (1 + exp((-45 - Vm * 1000) / 10))
  beta_Xr1 = 6 / (1 + exp((30 + Vm * 1000) / 11.5))
  tau_Xr1 = 1 * alpha_Xr1 * beta_Xr1 / 1000
  d(Xr1)/dtime = (Xr1_inf - Xr1) / tau_Xr1
Component i_Kr_Xr2_gate
  values: Xr2 = 0.432163
  Xr2_infinity = 1 / (1 + exp((Vm * 1000 + 88) / 50))
  alpha_Xr2 = 3 / (1 + exp((-60 - Vm * 1000) / 20))
  beta_Xr2 = 1.12 / (1 + exp((-60 + Vm * 1000) / 20))
  tau_Xr2 = 1 * alpha_Xr2 * beta_Xr2 / 1000
  d(Xr2)/dtime = (Xr2_infinity - Xr2) / tau_Xr2
Component i_Ks
  values: g_Ks = 2.041 S per F
  Chromanol_coeff = {0.7 if Chromanol_iKs30 = 1; 0.5 if Chromanol_iKs50 = 1; 0.3 if Chromanol_iKs70 = 1; 0.1 if Chromanol_iKs90 = 1; otherwise 1}
  i_Ks = Chromanol_coeff * g_Ks * (Vm - E_Ks) * Xs^2 * (1 + 0.6 / (1 + (3.8 * 1e-05 / Cai)^1.4))
Component i_Ks_Xs_gate
  values: Xs = 0.0322945
  Xs_infinity = 1 / (1 + exp(((-Vm) * 1000 - 20) / 16))
  alpha_Xs = 1100 / sqrt(1 + exp((-10 - Vm * 1000) / 6))
  beta_Xs = 1 / (1 + exp((-60 + Vm * 1000) / 20))
  tau_Xs = 1 * alpha_Xs * beta_Xs / 1000
  d(Xs)/dtime = (Xs_infinity - Xs) / tau_Xs
Component i_K1
  values: g_K1 = 28.1492 S per F
  alpha_K1 = 3.91 / (1 + exp(0.5942 * (Vm * 1000 - E_K * 1000 - 200)))
  beta_K1 = ((-1.509) * exp(0.0002 * (Vm * 1000 - E_K * 1000 + 100)) + exp(0.5886 * (Vm * 1000 - E_K * 1000 - 10))) / (1 + exp(0.4547 * (Vm * 1000 - E_K * 1000)))
  XK1_inf = alpha_K1 / (alpha_K1 + beta_K1)
  i_K1 = g_K1 * XK1_inf * (Vm - E_K) * sqrt(Ko / 5.4)
Component i_f
  values: g_f = 30.1031 S per F, E_f = -0.017 volt
  i_f = g_f * Xf * (Vm - E_f)
Component i_f_Xf_gate
  values: Xf = 0.100615
  Xf_infinity = 1 / (1 + exp((Vm * 1000 + 77.85) / 5))
  tau_Xf = 1900 / (1 + exp((Vm * 1000 + 15) / 10)) / 1000
  d(Xf)/dtime = (Xf_infinity - Xf) / tau_Xf
Component i_b_Na
  values: g_b_Na = 0.9 S per F
  i_b_Na = g_b_Na * (Vm - E_Na)
Component i_b_Ca
  values: g_b_Ca = 0.69264 S per F
  i_b_Ca = g_b_Ca * (Vm - E_Ca)
Component i_NaK
  values: Km_K = 1 millimolar, Km_Na = 40 millimolar, PNaK = 1.84142 A per F
  i_NaK = PNaK * Ko / (Ko + Km_K) * Nai / (Nai + Km_Na) / (1 + 0.1245 * exp((-0.1) * Vm * F / (R * T)) + 0.0353 * exp((-Vm) * F / (R * T)))
Component i_NaCa
  values: kNaCa = 4900 A per F, alpha = 2.85714, gamma = 0.35, Ksat = 0.1, KmCa = 1.38 millimolar, KmNai = 87.5 millimolar
  i_NaCa = kNaCa * (exp(gamma * Vm * F / (R * T)) * Nai^3 * Cao - exp((gamma - 1) * Vm * F / (R * T)) * Nao^3 * Cai * alpha) / ((KmNai^3 + Nao^3) * (KmCa + Cao) * (1 + Ksat * exp((gamma - 1) * Vm * F / (R * T))))
Component i_PCa
  values: g_PCa = 0.4125 A per F, KPCa = 0.0005 millimolar
  i_PCa = g_PCa * Cai / (Cai + KPCa)
Component i_to
  values: g_to = 29.9038 S per F
  i_to = g_to * (Vm - E_K) * q * r
Component i_to_q_gate
  values: q = 0.839296
  q_inf = 1 / (1 + exp((Vm * 1000 + 53) / 13))
  tau_q = (6.06 + 39.102 / (0.57 * exp((-0.08) * (Vm * 1000 + 44)) + 0.065 * exp(0.1 * (Vm * 1000 + 45.93)))) / 1000
  d(q)/dtime = (q_inf - q) / tau_q
Component i_to_r_gate
  values: r = 0.0057329
  r_inf = 1 / (1 + exp((-(Vm * 1000 - 22.3)) / 18.75))
  tau_r = (2.75352 + 14.4052 / (1.037 * exp(0.09 * (Vm * 1000 + 30.61)) + 0.369 * exp((-0.12) * (Vm * 1000 + 23.84)))) / 1000
  d(r)/dtime = (r_inf - r) / tau_r
Component model_parameters
  values: Cao = 1.8 millimolar, Nao = 151 millimolar, Ki = 150 millimolar, Ko = 5.4 millimolar, Cm = 9.87109e-11 farad, Vc = 8800 micrometre cube, V_SR = 583.73 micrometre cube, R = 8.31447 joule per mole kelvin, T = 310 kelvin, F = 96485.3 coulomb per mole
Component sodium_dynamics
  values: Nai = 10.9248 millimolar
  d(Nai)/dtime = (-Cm) * (i_Na + i_b_Na + 3 * i_NaK + 3 * i_NaCa) / (F * Vc * 1e-18)
Component calcium_dynamics
  values: Cai = 1.80774e-05 millimolar, Ca_SR = -0.273423 millimolar, a_rel = 16.464 millimolar per second, b_rel = 0.25 millimolar, c_rel = 8.232 millimolar per second, g = 1, tau_g = 0.002 second, Kup = 0.00025 millimolar, Buf_C = 0.25 millimolar, Buf_SR = 10 millimolar, Kbuf_C = 0.001 millimolar, Kbuf_SR = 0.3 millimolar, VmaxUp = 0.56064 millimolar per second, V_leak = 0.00044444 per second
  i_rel = (c_rel + a_rel * Ca_SR^2 / (b_rel^2 + Ca_SR^2)) * d * g * 0.0411
  i_up = VmaxUp / (1 + Kup^2 / Cai^2)
  i_leak = (Ca_SR - Cai) * V_leak
  g_inf = {1 / (1 + (Cai / 0.00035)^6) if Cai <= 0.00035; otherwise 1 / (1 + (Cai / 0.00035)^16)}
  const2 = {0 if g_inf > g and Vm > -0.06; otherwise 1}
  d(g)/dtime = const2 * (g_inf - g) / tau_g
  Cai_bufc = 1 / (1 + Buf_C * Kbuf_C / (Cai + Kbuf_C)^2)
  Ca_SR_bufSR = 1 / (1 + Buf_SR * Kbuf_SR / (Ca_SR + Kbuf_SR)^2)
  d(Cai)/dtime = Cai_bufc * (i_leak - i_up + i_rel - (i_CaL + i_b_Ca + i_PCa - 2 * i_NaCa) * Cm / (2 * Vc * F * 1e-18))
  d(Ca_SR)/dtime = Ca_SR_bufSR * Vc / V_SR * (i_up - (i_rel + i_leak))